Organism: Homo sapiens

Complexes listed under this subunit:
1. [this subunit] x3 [PDB; PDB:6mhc, PDB:3lfl, PDB:4yqu, PDB:6mhb, PDB:6mhd, PDB:4yqm, PDB:4yqv]

Subunit: GSTO1